(3R)-hydroxy-(11Z,14Z,17Z,20Z,23Z)-hexacosapentaenoyl-CoA (cpd40731) in ModelSEED biochemistry

formula C47H72N7O18P3S, charge -4; SMILES CC/C=C\C/C=C\C/C=C\C/C=C\C/C=C\CCCCCCC[C@@H](O)CC(=O)SCCNC(=O)CCNC(=O)[C@H](O)C(C)(C)COP(=O)([O-])OP(=O)([O-])OC[C@H]1O[C@@H](n2cnc3c(N)ncnc32)[C@H](O)[C@@H]1OP(=O)([O-])[O-]; InChIKey YDSCSXCRXINHHW-FZEVWMMTSA-J

Synonyms: (3R,11Z,14Z,17Z,20Z,23Z)-3-hydroxyhexacosapentaenoyl-coenzyme A(4-); (R)-3-OH-C26:5(omega-3)-CoA(4-); (R)-3-hydroxy-(11Z,14Z,17Z,20Z,23Z)-hexacosapentaenoyl-CoA(4-); (R)-3-hydroxy-(11Z,14Z,17Z,20Z,23Z)-hexacosapentaenoyl-coenzyme A(4-); 3'-phosphonatoadenosine 5'-{3-[(3R)-3-hydroxy-4-({3-[(2-{[(3R,11Z,14Z,17Z,20Z,23Z)-3-hydroxyhexacosa-11,14,17,20,23-pentaenoyl]sulfanyl}ethyl)amino]-3-oxopropyl}amino)-2,2-dimethyl-4-oxobutyl] diphosphate}; D-3-hydroxy-(11Z,14Z,17Z,20Z,23Z)-hexacosapentaenoyl-CoA(4-)

ChEBI 76466

Formed in:
- NADPH + H+ + 3-oxo-(11Z,14Z,17Z,20Z,23Z)-hexacosapentaenoyl-CoA <=> NADP + (3R)-hydroxy-(11Z,14Z,17Z,20Z,23Z)-hexacosapentaenoyl-CoA (rxn50991)
Consumed in:
- (3R)-hydroxy-(11Z,14Z,17Z,20Z,23Z)-hexacosapentaenoyl-CoA <=> H2O + (2E,11Z,14Z,17Z,20Z,23Z)-hexacosahexaenoyl-CoA (rxn50992)